small nucleolar RNA SNORD69
KEGG ortholog K27214
Symbol: SNORD69

Genes in model organisms
- Homo sapiens (human): SNORD69
- Mus musculus (house mouse): Snord69
- Rattus norvegicus (rat): Snord69
